Furazolium
KEGG drug group DG01530

[Class]
- Antibacterial
- DG01553  5-Nitrofuran antibacterial

[Members]
- D04274  Furazolium chloride (USAN/INN)
- D04275  Furazolium tartrate (USAN)
